Organism: Pyrobaculum calidifontis (strain DSM 21063 / JCM 11548 / VA1)

Sub-pathway: (S)-dihydroorotate from bicarbonate
Step 2 of 3: Aspartate carbamoyltransferase catalytic subunit, gene pyrB (Pcal_2154), UniProt A3MY52, EC 2.1.3.2
  carbamoyl phosphate + L-aspartate = N-carbamoyl-L-aspartate + phosphate + H(+) [RHEA:20013]
  Function: Catalyzes the condensation of carbamoyl phosphate and aspartate to form carbamoyl aspartate and inorganic phosphate, the committed step in the de novo pyrimidine nucleotide biosynthesis pathway.
  Evidence for the pathway: by sequence model

Sub-pathway: UMP from orotate
Step 1 of 2: Orotate phosphoribosyltransferase, gene pyrE (Pcal_1777), UniProt A3MX27, EC 2.4.2.10
  orotidine 5'-phosphate + diphosphate = orotate + 5-phospho-alpha-D-ribose 1-diphosphate [RHEA:10380]
  Cofactors: Mg(2+)
  Function: Catalyzes the transfer of a ribosyl phosphate group from 5-phosphoribose 1-diphosphate to orotate, leading to the formation of orotidine monophosphate (OMP).
  Evidence for the pathway: by sequence model

Pathway: UMP biosynthesis via de novo pathway (pyrimidine metabolism) in Pyrobaculum calidifontis (strain DSM 21063 / JCM 11548 / VA1).
